Guanidine
Ovis aries, Comparative Toxicogenomics Database, MeSH D019791

Interactions in context:
- Guanidine affects the folding of [SPTA1 protein binds to SPTB protein] (PMID 15711878)
- Guanidine inhibits the reaction [prodan binds to [SPTA1 protein binds to SPTB protein]] (PMID 15711878)
